Pathway analysis graph of G1/S checkpoint
Venezuelan Equine Encephalitis Virus Capsid Implicated in Infection-Induced Cell Cycle Delay in vitro. Lindsay Lundberg, et al. Front Microbiol. 2018;9:3126. PMC6315117, Figure 4

Pathway analysis graph of G1/S checkpoint. Gene expression changes in the G1/S checkpoint pathway generated with IPA. Gene expression values of U87MG cells infected with VEEV-TrD at an MOI 5 at 16 hpi (N = 3 biological replicates) as compared to mock infected cells. Red indicates upregulation and green downregulation of the given gene, and color intensity corresponds to relative difference in gene transcription compared to mock controls. Gray indicates genes that are in the dataset, but did not meet the fold-change or p-value threshold.

Candidate Homo sapiens genes, from OCR of the figure and alias matching: PAK1IP1, ATR, MDM2, SMAD4, SMAD3, MAX, CDC25A, SIN3A, SUV39H1, ATM, BMI1, ABL1
